Kinetic measurements of one enzymatic reaction
Homo sapiens: enzyme, SLC22A2 (O15244). Source: Differential pharmacological in vitro properties of organic cation transporters and regional distribution in rat brain (PMID 16581093).
  - forward direction
Homo sapiens: enzyme, SLC22A2 (O15244). Source: Human neurons express the polyspecific cation transporter hOCT2, which translocates monoamine neurotransmitters, amantadine, and memantine (PMID 9687576).
  - forward direction; tissue neuron
Homo sapiens: enzyme, SLC22A3 (O75751). Source: Differential pharmacological in vitro properties of organic cation transporters and regional distribution in rat brain (PMID 16581093).
  - forward direction
Mus musculus: enzyme, Slc22a1 (O08966). Source: Amino acids in transmembrane helix 1 confer major functional differences between human and mouse orthologs of the polyspecific membrane transporter OCT1 (PMID 35469921).
  - forward direction
Rattus norvegicus: enzyme, Slc22a3 (O88446). Source: Differential pharmacological in vitro properties of organic cation transporters and regional distribution in rat brain (PMID 16581093).
  - forward direction; tissue brain
Rattus norvegicus: enzyme, Slc22a1 (Q63089). Source: Differential pharmacological in vitro properties of organic cation transporters and regional distribution in rat brain (PMID 16581093).
  - forward direction; tissue brain
Rattus norvegicus: enzyme, Slc22a2 (Q9R0W2). Source: Differential pharmacological in vitro properties of organic cation transporters and regional distribution in rat brain (PMID 16581093).
  - forward direction; tissue brain
Rattus norvegicus: enzyme, Slc22a2 (Q9R0W2). Source: Transport of monoamine transmitters by the organic cation transporter type 2, OCT2 (PMID 9812985).
  - forward direction; tissue kidney
  - forward direction; tissue kidney; inhibited by Disprocynium 24
  - forward direction; tissue kidney; inhibited by Corticosterone

Reaction: L-Noradrenaline <-> L-Noradrenaline (SABIO-RK)